Organism: Homo sapiens

Regulation collected from pathway and interaction resources:
1. DKK1 (Dickkopf-related protein 1) inhibits [this gene product] [ACSN, CellChatDB-cofactors; PMID 11448771, 17804805, 22807036]
2. CEBPB+FOXO1 complex inhibits [this gene product] [SPIKE; PMID 21760632]
3. Signalling regulators without a cited paper, each inhibits [this gene product]: CER1, SFRP1, SFRP2, SFRP4, SFRP5, WIF1 [CellChatDB-cofactors, Wang]; DKK2, DKK4, DRAXIN, FRZB, IGFBP4, NOTUM, SERPINF1, SOST, SOSTDC1 [CellChatDB-cofactors]
4. Signalling regulators without a cited paper, each activates [this gene product]: GLI1, GLI2, GLI3 [Wang]; PORCN [CellChatDB-cofactors, Wang]; RSPO1, RSPO2, RSPO3, RSPO4 [CellChatDB-cofactors]
5. AR (Androgen receptor) regulates transcription of [this gene product] [HTRIdb; PMID 20610535]
6. CREB1 (Cyclic AMP-responsive element-binding protein 1) induces transcription of [this gene product] [ExTRI, NTNU.Curated; PMID 18957421]
7. MSX2 (Homeobox protein MSX-2) induces transcription of [this gene product] [ExTRI, NTNU.Curated; PMID 21514273]
8. MYC (Myc proto-oncogene protein) induces transcription of [this gene product] [DoRothEA-A, HTRI, HTRIdb, RegNetwork, TRED, DoRothEA confidence A; PMID 12747840]
9. RBPJ (Recombining binding protein suppressor of hairless) induces transcription of [this gene product] [TFactS; PMID 15979417]
10. hsa-miR-148a targets the mRNA of [this gene product] [miRTarBase; PMID 22890324]
11. hsa-miR-148b targets the mRNA of [this gene product] [miRecords; PMID 21205300]
12. hsa-miR-33b targets the mRNA of [this gene product] [miRTarBase; PMID 32346990]
13. hsa-miR-7113-5p targets the mRNA of [this gene product] [miRTarBase; PMID 33189141]

Intercellular roles and location: ecm, ligand, secreted
SignaLink pathways: WNT

Target: WNT10B
Identifier: O00744
Protein name: Protein Wnt-10b